A biochemical reaction

[Equation]
Aliphatic aldoxime <=> Aliphatic nitrile + H2O

[Compounds]
* H2O (C00001, H2O)
* Nitrile (C00726, CNR)
* Aliphatic aldoxime (C02658, CH2NOR)

[Substrate-product pairs]
* Aliphatic aldoxime / Aliphatic nitrile (RC00791)

Name of this reaction: acetaldehyde oxime hydro-lyase
KEGG reaction R02827

[Enzymes]
* 4.99.1.6 Transferred to (EC 4.8.1.2)

[Orthologs]
* aliphatic aldoxime dehydratase (oxdA, K13028)

[Cross-references]
* RHEA: 11319
